# DCPS decapping scavenger complex
Organism: Homo sapiens
Complex Portal accession: CPX-26632
Also called: Histidine triad protein member 5 (HINT-5) complex; DCS1 complex; HINT5 complex; Hint-related 7meGMP-directed hydrolase complex; Scavenger mRNA-decapping enzyme complex; Decapping scavenger enzyme complex; m7GpppX diphosphatase complex
Assembly: Homodimer

Decapping complex which catalyzes the degradation of the residual cap structure following 3'->5' mRNA decay, to prevent the premature decapping of the capped long mRNA and misincorporation of methylated nucleotides in nucleic acids, thereby averting accumulation of intermediates that might interfere with RNA processing, export, and translation. Hydrolyzes cap analog structures such as 7-methylguanosine nucleoside triphosphate (m7GpppG) with up to 10 nucleotide substrates (small capped oligoribonucleotides), releasing m7G monophosphate (m7Gp) and diphosphate terminated oligo mRNA (ppRNA).

Properties: Forms an asymmetrical complex when bound to m7GpppG or m7GpppA which alternates through 30 angstrom conformational change to simultaneously create an open non-productive DCPS-cap complex and a closed productive DCPS-cap complex. N-terminal domains (residues Arg40-Arg145) of each DCPS-protomer undergoes domain-swapping, while the C-terminal domains (residues Gln146-Ser337) containing the conserved HIT motif active site residue is self-contained. Binding to m7GDP induces movement of the N-terminal domains affecting closure of one active site allowing DCPS to adopt an asymmetric conformation in which the other open DCPS monomer contains bound m7GMP and a phosphate.

Gene Ontology: mRNA methylguanosine-cap decapping (GO:0110156); 5'-(N(7)-methyl 5'-triphosphoguanosine)-[mRNA] diphosphatase activity (GO:0140932); perinuclear region of cytoplasm (GO:0048471); m7G(5')pppN diphosphatase complex (GO:0106095); pyrophosphatase activity (GO:0016462)

Components:
1. DCPS (m7GpppX diphosphatase, UniProt Q96C86), 2 copies

Disease: Al-Raqad syndrome (ARS) [MIM:616459] is a rare autosomal recessive disorder with a variable phenotype characterized by prenatal and postnatal growth retardation, craniofacial anomalies, skin dyschromia, intellectual disability, and neuromuscular defects.
EC: 3.6.1.59
Rhea reactions: RHEA:65388, RHEA:65384
PDB structures: 1ST0, 3BLA, 3BL9, 3BL7, 1XMM, 1ST4, 5OSY, 4QEB, 4QDV, 4QDE
ChEMBL targets: CHEMBL1949488
Evidence: physical interaction evidence used in manual assertion (ECO:0000353); wwpdb:1XML
References: PMID 15068804, PMID 18839960, PMID 15769464, PMID 29676910